MNXR187901: L-glutamate--[L-glutamyl-carrier protein] ligase

Reaction: diphosphate (MNXM11) + L-glutamyl-5'-AMP (MNXM747803) = H(+) (MNXM1) + ATP (MNXM3) + L-glutamate (MNXM741173)
Mass and charge balanced.
EC numbers: 6.2.1.68 (L-glutamate--[L-glutamyl-carrier protein] ligase)

The same reaction in each source database:
- KEGG R12728: ATP + L-Glutamate <=> Diphosphate + (L-Glutamyl)adenylate
- MetaCyc RXN-18804: L-glutamate + ATP + H+ => (L-glutamyl)adenylate + diphosphate
- Rhea 62456: L-glutamate + ATP + H(+) = L-glutamyl-5'-AMP + diphosphate
- ModelSEED rxn48280: ATP + L-Glutamate = PPi + (L-glutamyl)adenylate
